The Calcium Transporter A (CaTA) Family (formerly the Testis-Enhanced Gene Transfer (TEGT) Family) (TC 1.A.14)

Transporter Classification Database family. Class 1: Channels/Pores; subclass 1.A: α-Type Channels.

The CaTA family (also called the TMBIM superfamily (Gamboa-Tuz et al. 2018) and the BI-1/YccA family; formerly the TEGT family (SwissProt family UPF0005; Prosite entry PDOC00957)) includes members represented in all three domains of life. One of these proteins, TEGT or the Bax Inhibitor-1 (TC# 1.A.14.1.1), has a C-terminal domain that forms a Ca2+-permeable channel (Bultynck et al., 2011). These proteins are about 200-250 residues in length and exhibit 7 TMSs. They include the testis-enhanced gene transfer proteins of mammals which are expressed at high levels in the testis, the putative glutamate/aspartate binding proteins of plants and animals, the YccA protein of E. coli and the YetJ protein of Bacillus subtilis. They are distantly related to the ionotropic glutamate-binding protein of the N-methyl D-aspartate (NMDA) receptor of man. Homologues include a putative cold shock inducible protein and a SecY stabilizing protein (van Stelten et al., 2009). Bacterial CaTA (BI-1) domains are found in 'fusion' proteins of histidine sensor kinases, diguanylate cyclases and proteins with ABC2-like P-loop ATPase domains. Transmembrane BAX Inhibitor-1 Motif-containing (TMBIM) proteins that mediate Ca2+ homeostasis and cell death have been reviewed (Liu 2017).

The Transmembrane BAX Inhibitor motif containing (TMBIM) superfamily, divided into BAX Inhibitor (BI) and Lifeguard (LFG) families, comprises a group of cytoprotective cell death regulators conserved in prokaryotes and eukaryotes. Gamboa-Tuz et al. 2018 identified 685 TMBIM proteins in 171 organisms from Archaea, Bacteria, and Eukarya, and provided a phylogenetic overview of the whole TMBIM superfamily. A bacterial member of the CaTA family has been partially characterized. This is the YbhL protein of E. coli. It is 234 aas long, exhibits 7 putative TMSs and may stimulate glucose (and fructose?) uptake or metabolism in E. coli. It plays a role in preventing E. coli cell death in the stationary phase of growth (M. Inouye, personal communication).

Homologues are found in a variety of Gram-negative and Gram-positive bacteria, yeast, fungi, plants, animals and viruses. The E. coli genome encodes three paralogues, YbhL, YbhM and YccA. Distant homologues found in Drosophilia melanogaster and the rat are the N-methyl-D-aspartate receptor-associated protein (NMDARAI) (203 aas; pirS53708) and the N-methyl-D-aspartate receptor glutamate binding chain (516 aas; pirS19586), respectively. Two others are the rat neural membrane protein 35 (NMP35) (gbAF044201) and the Arabidopsis thaliana Bax inhibitor-1 (BI-1) protein capable of suppressing Bax-induced cell death in yeast (S. cerevisiae) (247 aas; gbAB025927). Most of the more closely related homologues of the E. coli SAD protein are of 200-250 aas.

Bax Inhibitor-1 (BI-1) is an ER-localized protein that protects against apoptosis and ER stress. BI-1 has been proposed to modulate ER Ca2+ homeostasis by acting as a Ca2+-leak channel. Based on experimental determination of the BI-1 topology, Bultynck et al. (2011) proposed that its C-terminal α-helical 20 aa peptide catalyzes Ca2+ flux both in vivo and in vitro. The Ca2+-leak properties were conserved among animal, but not plant and yeast orthologs. By mutating one of the critical aspartate residues in the proposed Ca2+-channel pore in full-length BI-1, D213 proved to be essential for BI-1 dependent ER Ca2+-leak.

Calcium homeostasis balances passive calcium leak and active calcium uptake. Human Bax inhibitor-1, BI-1, an antiapoptotic protein, is representative of a highly conserved and widely distributed family, the transmembrane Bax inhibitor motif (TMBIM) proteins. Chang et al. 2014 published crystal structures of a bacterial homolog, YetJ (TC# 1.A.14.2.3) at 1.9 Å resolution and characterized its calcium leak activity. Its seven-transmembrane-helix fold features two triple-helix sandwiches wrapped around a central C-terminal helix. Structures obtained in closed and open conformations are reversibly interconvertible by changes in the pH. A hydrogen-bonded perturbed pair of conserved aspartyl residues explains the pH dependence of this transition, and the pH regulates calcium influx in proteoliposomes. Homology models for human BI-1 provided insight into its cytoprotective activity (Chang et al. 2014).

GAAPs regulate Ca2+ levels and fluxes from the Golgi and endoplasmic reticulum, confer resistance to a broad range of apoptotic stimuli, promote cell adhesion and migration via the activation of store- operated Ca2+ entry, are essential for the viability of human cells, and affect orthopoxvirus virulence. GAAPs are oligomeric, multi-transmembrane proteins that form cation-selective ion channels that may explain the multiple functions of these proteins. Residues contributing to the ion-conducting pore have been defined and provide the first clues about the mechanistic link between these very different functions of GAAP. Although GAAPs are naturally oligomeric, they can also function as monomers (Carrara et al. 2017). Serving as a quasi-instantaneous, global readout of density and mechanical pressure, the membrane potential is integrated with signal transduction networks by affecting the conformations and clustering of proteins in the membrane, as well as the transmembrane flux of key signaling ions (Mukherjee et al. 2023).

The anti-apoptotic transmembrane Bax inhibitor motif (TMBIM) containing protein family regulates Ca2+ homeostasis, cell death, and the progression of diseases including cancers. Crystal structures of the TMBIM homolog YetJ of Bacillus subtilis revealed a conserved Asp171-Asp195 dyad that regulates pH-dependent Ca2+ translocation. Guo et al. 2019 showed that BsYetJ mediates Ca2+ fluxes in permeabilized mammalian cells, and its interaction with Ca2+ is sensitive to protons and other cations. They reported crystal structures of BsYetJ in several states, revealing the flexibility of the aspartyl dyad in a closed state and a pore-opening mechanism. Functional studies showed that the dyad is responsible for both Ca2+ affinity and pH dependence. Computational simulations suggested that protonation of Asp171 weakens its interaction with Arg60, leading to an open state.

The generalized reaction catalyzed by TEGT channels is:

Cations (out) ⇌ cations (in)